Ortholog: integrin beta 1
KEGG ortholog K05719
Symbol: ITGB1, CD29

Pathways:
  Virion - Rotavirus (map03271)
  Rap1 signaling pathway (map04015)
  Phagosome (map04145)
  PI3K-Akt signaling pathway (map04151)
  Axon guidance (map04360)
  Focal adhesion (map04510)
  ECM-receptor interaction (map04512)
  Cell adhesion molecules (map04514)
  IgSF CAM signaling (map04517)
  Integrin signaling (map04518)
  Tight junction (map04530)
  Platelet activation (map04611)
  Leukocyte transendothelial migration (map04670)
  Regulation of actin cytoskeleton (map04810)
  Cytoskeleton in muscle cells (map04820)
  Bacterial invasion of epithelial cells (map05100)
  Pathogenic Escherichia coli infection (map05130)
  Shigellosis (map05131)
  Pertussis (map05133)
  Yersinia infection (map05135)
  Leishmaniasis (map05140)
  Toxoplasmosis (map05145)
  Human papillomavirus infection (map05165)
  Pathways in cancer (map05200)
  Proteoglycans in cancer (map05205)
  Small cell lung cancer (map05222)
  Hypertrophic cardiomyopathy (map05410)
  Arrhythmogenic right ventricular cardiomyopathy (map05412)
  Dilated cardiomyopathy (map05414)

Functional classification:
  KEGG Orthology (KO) > Brite Hierarchies > Protein families: genetic information processing > Membrane trafficking
  KEGG Orthology (KO) > Brite Hierarchies > Protein families: signaling and cellular processes > Exosome
  KEGG Orthology (KO) > Brite Hierarchies > Protein families: signaling and cellular processes > Cell adhesion molecules
  KEGG Orthology (KO) > Brite Hierarchies > Protein families: signaling and cellular processes > CD molecules
  Membrane trafficking > Endocytosis > Phagocytosis > Integrins (complement receptors)
  Exosome > Exosomal proteins > Proteins found in most exosomes
  Cell adhesion molecules > Integrins > Integrin beta subunits
  CD molecules > Proteins

Genes in model organisms:
  Homo sapiens (human): ITGB1
  Mus musculus (house mouse): Itgb1
  Drosophila melanogaster (fruit fly): mys
  Caenorhabditis elegans (nematode): pat-3
  Rattus norvegicus (rat): Itgb1
  Danio rerio (zebrafish): itgb1a, itgb1b

Cross-references:
  TC: 9.B.87.1.8 9.B.87.1.33

References:
  Argraves WS et al. Amino acid sequence of the human fibronectin receptor. J Cell Biol 105:1183-90 (1987) PMID:2958481
  Balzac F et al. Expression of beta 1B integrin isoform in CHO cells results in a dominant negative effect on cell adhesion and motility. J Cell Biol 127:557-65 (1994) PMID:7523423
